MNXR112712: 4-[2-(5-carboxy-2-hydroxy-3-methoxyphenyl)-2-oxoethylidene]-2-hydroxy-2-pentenedioate 5-carboxy-2-hydroxy-3-methoxybenzoylhydrolase

Reaction: 4-Methylene-2-oxoglutarate (MNXM1369193) + 5-Carboxyvanillic acid (MNXM6916) = 4-[2-(5-Carboxy-2-hydroxy-3-methoxyphenyl)-2-oxoethylidene]-2-hydroxy-2-pentenedioate (MNXM731104) + H2O (WATER)
Mass and charge balanced.

The same reaction in each source database:
- KEGG R09277 (4-[2-(5-carboxy-2-hydroxy-3-methoxyphenyl)-2-oxoethylidene]-2-hydroxy-2-pentenedioate 5-carboxy-2-hydroxy-3-methoxybenzoylhydrolase): 4-[2-(5-Carboxy-2-hydroxy-3-methoxyphenyl)-2-oxoethylidene]-2-hydroxy-2-pentenedioate + H2O <=> 5-Carboxyvanillic acid + 4-Methylene-2-oxoglutarate
